Tjp1 (MGI:MGI:98759)
GO-CAM causal activity model. Organism: Mus musculus.

Annotated activities:
- Tjp1 acts causally upstream of or within blastocyst formation (results in formation of anatomical entity embryo) [mutant phenotype: PMID 18423437]
- Tjp1 acts causally upstream of or within sensory perception of sound [mutant phenotype: PMID 23979167]
- Tjp1 has protein binding; input Usp53 [physical interaction: PMID 26609154]
- Tjp1 has protein domain specific binding; input Shroom2 [physical interaction: PMID 17666436]
Other statements:
- Tjp1 (located in adherens junction (overlaps epithelial cell)) [direct assay: PMID 17666436]
- Tjp1 (located in adherens junction (part of ciliary epithelium)) [direct assay: PMID 15728677]
- Tjp1 (located in adherens junction (part of compacted morula; overlaps blastoderm cell)) [direct assay: PMID 11731229]
- Tjp1 (located in adherens junction (part of embryo; part of blastoderm cell)) [direct assay: PMID 11731229]
- Tjp1 (located in adherens junction) [direct assay: PMID 12203721]
- Tjp1 (located in apical junction complex) [sequence orthology: PMID 16427635]
- Tjp1 (located in apical part of cell (part of epithelial cell)) [direct assay: PMID 24191021]
- Tjp1 (located in apical part of cell (part of trophoblast cell; part of chondrocranium cartilage condensation)) [direct assay: PMID 23610556]
- Tjp1 (located in apical part of cell) [sequence orthology: GO_REF:0000008]
- Tjp1 (located in apical plasma membrane (part of neural stem cell; part of brain)) [direct assay: PMID 21947081]
- Tjp1 (located in apicolateral plasma membrane (part of metanephros; part of epithelial cell)) [direct assay: PMID 16520537]
- Tjp1 (located in basolateral plasma membrane) [sequence orthology: PMID 16427635]
- Tjp1 (located in bicellular tight junction (overlaps aortic endothelial cell)) [direct assay: PMID 19590046]
- Tjp1 (located in bicellular tight junction (overlaps epithelial cell)) [direct assay: PMID 17666436]
- Tjp1 (located in bicellular tight junction (part of blood vessel)) [direct assay: PMID 14622136]
- Tjp1 (located in bicellular tight junction (part of compacted morula; overlaps early embryonic cell (metazoa))) [direct assay: PMID 15950600]
- Tjp1 (located in bicellular tight junction (part of cornea epithelium; overlaps corneal endothelial cell)) [direct assay: PMID 21285373]
- Tjp1 (located in bicellular tight junction (part of embryo; overlaps early embryonic cell (metazoa))) [direct assay: PMID 17138661]
- Tjp1 (located in bicellular tight junction (part of epithelium of epididymis)) [direct assay: PMID 25512490]
- Tjp1 (located in bicellular tight junction (part of future spinal cord)) [direct assay: PMID 19129494]
- Tjp1 (located in bicellular tight junction (part of inner cell mass; overlaps early embryonic cell (metazoa))) [direct assay: PMID 15950600]
- Tjp1 (located in bicellular tight junction (part of intestine epithelium; overlaps intestinal epithelial cell)) [direct assay: PMID 14622136]
- Tjp1 (located in bicellular tight junction (part of intestine epithelium; overlaps intestinal epithelial cell)) [direct assay: PMID 20080746]
- Tjp1 (located in bicellular tight junction (part of intestine epithelium; overlaps uric acid accumulating cell)) [direct assay: PMID 17000770]
- Tjp1 (located in bicellular tight junction (part of intestine)) [direct assay: PMID 14622136]
- Tjp1 (located in bicellular tight junction (part of intestine; overlaps enterocyte)) [direct assay: PMID 20551175]
- Tjp1 (located in bicellular tight junction (part of liver)) [direct assay: PMID 22946046]
- Tjp1 (located in bicellular tight junction (part of metanephros)) [direct assay: PMID 16520537]
- Tjp1 (located in bicellular tight junction (part of metanephros; overlaps epithelial cell)) [direct assay: PMID 16105026]
- Tjp1 (located in bicellular tight junction (part of reticular membrane; overlaps cochlear outer hair cell; overlaps Deiter's cell)) [direct assay: PMID 17130295]
- Tjp1 (located in bicellular tight junction (part of retina)) [direct assay: PMID 14622136]
- Tjp1 (located in bicellular tight junction (part of scala media; overlaps epithelial cell)) [direct assay: PMID 23979167]
- Tjp1 (located in bicellular tight junction (part of skin)) [direct assay: PMID 15775979]
- Tjp1 (located in bicellular tight junction (part of testis)) [direct assay: PMID 18308723]
- Tjp1 (located in bicellular tight junction (part of trophectoderm; overlaps trophectodermal cell)) [direct assay: PMID 15950600]
- Tjp1 (located in bicellular tight junction) [direct assay: PMID 12673830]
- Tjp1 (located in cell junction (part of crypt of lieberkuhn; overlaps intestinal crypt stem cell)) [direct assay: PMID 21411630]
- Tjp1 (located in cell junction (part of metanephros)) [direct assay: PMID 16427635]
- Tjp1 (located in cell junction) [direct assay: PMID 21884682]
- Tjp1 (located in cell surface) [sequence orthology: PMID 12507281]
- Tjp1 (located in cell-cell junction (overlaps ameloblast)) [direct assay: PMID 24339795]
- Tjp1 (located in cell-cell junction (overlaps ependymal cell)) [direct assay: PMID 20473291]
- Tjp1 (located in cell-cell junction (part of blastocyst)) [direct assay: PMID 23824537]
- Tjp1 (located in cell-cell junction (part of embryo)) [direct assay: PMID 18423437]
- Tjp1 (located in cell-cell junction (part of morula-stage conceptus)) [direct assay: PMID 23824537]
- Tjp1 (located in cell-cell junction) [direct assay: PMID 20089884]
- Tjp1 (located in cytoplasm (part of metanephros)) [direct assay: PMID 16427635]
- Tjp1 (located in intercalated disc (part of regular ventricular cardiac myocyte)) [direct assay: PMID 18603586]
- Tjp1 (located in intercellular canaliculus) [direct assay: PMID 12068294]
- Tjp1 (located in membrane (part of trophectoderm; part of trophectodermal cell)) [direct assay: PMID 15788452]
- Tjp1 (located in nucleus (part of metanephros)) [direct assay: PMID 16427635]
- Tjp1 (located in nucleus) [direct assay: PMID 14685273]
- Tjp1 (located in plasma membrane (part of capillary endothelium)) [direct assay: PMID 12507281]
- Tjp1 (located in plasma membrane (part of enamel organ)) [direct assay: PMID 12507281]
- Tjp1 (located in plasma membrane (part of epithelial cell; part of lower jaw incisor)) [direct assay: PMID 12507281]
- Tjp1 (located in plasma membrane (part of lower jaw incisor)) [direct assay: PMID 12507281]
- Tjp1 (located in plasma membrane (part of lower jaw molar dental lamina)) [direct assay: PMID 12507281]
- Tjp1 (located in plasma membrane (part of lower jaw molar dental papilla)) [direct assay: PMID 12507281]
- Tjp1 (located in plasma membrane (part of lower jaw molar)) [direct assay: PMID 12507281]
- Tjp1 (located in plasma membrane (part of pigmented retinal epithelium)) [direct assay: PMID 17122142]
- Tjp1 (located in plasma membrane (part of skin)) [direct assay: PMID 15775979]
- Tjp1 (located in plasma membrane) [direct assay: PMID 12060405]
- Tjp1 (located in tight junction (part of blastocyst)) [direct assay: PMID 34166821]
- Tjp1 (located in tight junction) [direct assay: PMID 24889144]
- Tjp1 (located in tight junction) [sequence orthology: PMID 33129760]